Pathway figure: Exogenous/endogenous, regulators/modulators of PARP activity
Paper: Role of the Peroxynitrite-Poly(ADP-Ribose) Polymerase Pathway in Human Disease. Pal Pacher, et al. Am J Pathol. 2008 Jul;173(1):2-13. PMC2438280, F2

Caption: Exogenous/endogenous, regulators/modulators of PARP activity. Various endogenous factors can influence PARP activity either by forming a complex with PARP or inhibiting the binding of its substrate NAD+ to the active site of the enzyme. Such examples may include estrogen (E), thyroid hormones (T), nicotinamide (NA), NAD+ metabolites, and vitamin D. PARP activity can also be modulated by various kinases by phosphorylation (eg, MAP kinases and PKC), and PARP can modulate kinase (eg, AKT) activity. Different exogenous factors (eg, caffeine and its endogenously formed metabolites, theophylline, and tetracycline antibiotics) may also modulate PARP activity.
